Causal activity model. Organism: Mus musculus.

1. activity of Ndp [PMID 23217714]
   is causally upstream of or within retina vasculature development in camera-type eye [PMID 23217714]

2. activity of Fzd4 [PMID 23217714]
   is causally upstream of or within retina vasculature development in camera-type eye [PMID 23217714]

3. activity of Ndp [PMID 23217714]
   is causally upstream of or within establishment of blood-brain barrier [PMID 23217714]

4. activity of Fzd4 [PMID 23217714]
   is causally upstream of or within establishment of blood-brain barrier [PMID 23217714]

5. activity of Ndp [PMID 23217714]
   is causally upstream of or within intracellular protein localization [PMID 23217714]

6. activity of Fzd4 [PMID 23217714]
   is causally upstream of or within endothelial cell differentiation [PMID 23217714]

7. activity of Ndp [PMID 23217714]
   is causally upstream of or within endothelial cell differentiation [PMID 23217714]

Gene products: Fzd4, Ndp

Model: Ndp mouse PMID:23217714